A lipid-related gene of Arabidopsis thaliana (LIPID MAPS Proteome Database).

EC Number: 2.4.1.241
Summary: Responsible for the final assembly of galactolipids in photosynthetic membranes. Provides stability to the PS I core complex (e.g. subunits PsaD, PsaE).
KEGG pathways: Glycerolipid metabolism; Metabolic pathways
BioCyc pathways: glycolipid biosynthesis
GO function: UDP-galactosyltransferase activity (TAS); digalactosyldiacylglycerol synthase activity (IEA); transferase activity, transferring glycosyl groups (IMP)
GO process: galactolipid biosynthetic process (IDA); photosystem I stabilization (TAS)
GO component: chloroplast outer membrane (IDA); mitochondrion (IDA)

The entry described above is DGD1, digalactosyldiacylglycerol synthase 1 (Arabidopsis thaliana).